# Aldh3a2 (Aldehyde dehydrogenase family 3 member A2, P47740), Mus musculus

Lipid metabolism enzyme curated in SwissLipids (SLP:000001741). Curated reactions: 2.

- H2O + hexadecanal + NAD+ => 2 H+ + hexadecanoate + NADH [RHEA:33741]
- H2O + NAD+ + octanal => 2 H+ + NADH + octanoate [RHEA:44101]